Left side:
- (5Z,8Z,11Z,14Z,17Z)-eicosapentaenoate [all-cis-5,8,11,14,17-icosapentaenoate]: CHEBI:58562; formula C20H29O2, charge -1; SMILES CC/C=C\C/C=C\C/C=C\C/C=C\C/C=C\CCCC(=O)[O-]
- O2 [dioxygen]: CHEBI:15379; formula O2, charge 0; SMILES O=O
Right side:
- (8R)-hydroperoxy-(5Z,9E,11Z,14Z,17Z)-eicosapentaenoate [(5Z,8R,9E,11Z,14Z,17Z)-8-hydroperoxyicosapentaenoate]: CHEBI:134079; formula C20H29O4, charge -1; SMILES CC/C=C\C/C=C\C/C=C\C=C\[C@@H](C/C=C\CCCC(=O)[O-])OO
Reaction SMILES (left to right): CC/C=C\C/C=C\C/C=C\C/C=C\C/C=C\CCCC(=O)[O-].O=O>>CC/C=C\C/C=C\C/C=C\C=C\[C@@H](C/C=C\CCCC(=O)[O-])OO
Status: approved, chemically balanced.

Enzymes curated in Swiss-Prot (1 proteins, 1 organisms):
- Plexaura homomalla (Black sea rod): Allene oxide synthase-lipoxygenase protein (O16025; physiological direction left-to-right; curator inference; PMID:10559269)

Literature: PMID:10559269

These participants make up RHEA:51412: (5Z,8Z,11Z,14Z,17Z)-eicosapentaenoate + O2 = (8R)-hydroperoxy-(5Z,9E,11Z,14Z,17Z)-eicosapentaenoate
Specific form of: (5Z,8Z,11Z,14Z,17Z)-eicosapentaenoate + O2 = 8-hydroperoxy-(5Z,9E,11Z,14Z,17Z)-eicosapentaenoate (RHEA:51336)
